pendimethalin
Oryzias latipes, Comparative Toxicogenomics Database, MeSH C030856

Pendimethalin results in increased expression of mRNA:
- ESR1 (PMID 34725835)

Pendimethalin results in increased expression of protein:
- VTG1 (PMID 34725835)

Interactions in context:
- pendimethalin inhibits the reaction [11-ketotestosterone results in increased expression of AR mRNA] (PMID 34725835)

Effects on cell and tissue processes:
- pendimethalin results in decreased fertilization, in Ovum (PMID 34725835)
